Transcription factor: ING4 (inhibitor of growth family member 4)
Species: Homo sapiens
Database: CollecTRI
Content: signed transcription factor to target gene interactions collected from curated and text-mined resources

Activated targets (6):
- ARL6IP5 (ARF like GTPase 6 interacting protein 5): TRRUST; PMID 24157826
- BAX (BCL2 associated X, apoptosis regulator): TRRUST; PMID 20707719
- CASP3 (caspase 3): TRRUST; PMID 19895734
- CDKN1A (cyclin dependent kinase inhibitor 1A): TRRUST; PMID 15882981, 20707719
- CDKN1B (cyclin dependent kinase inhibitor 1B): TRRUST; PMID 18399550, 20707719
- TP53 (tumor protein p53): TRRUST; PMID 19895734

Repressed targets (9):
- PTGS2 (prostaglandin-endoperoxide synthase 2): TRRUST; PMID 18399550
- SKP2 (S-phase kinase associated protein 2): TRRUST; PMID 18399550
- NTRK1 (neurotrophic receptor tyrosine kinase 1): TRRUST; PMID 22078444
- CCND1 (cyclin D1): TRRUST; PMID 18399550
- ANGPT1 (angiopoietin 1): TRRUST; PMID 20707719
- CXCL8 (C-X-C motif chemokine ligand 8): TRRUST; PMID 17848618, 20707719
- BCL2 (BCL2 apoptosis regulator): TRRUST; PMID 19895734, 20707719
- NGF (nerve growth factor): TRRUST; PMID 22078444
- SPP1 (secreted phosphoprotein 1): TRRUST; PMID 17848618
